Reaction: glutathione (MNXM490899) + S-sulfo-L-cysteine (MNXM732924) + H2O (WATER) = sulfate (MNXM58) + S-Glutathionyl-L-cysteine (MNXM5925)
Not balanced or not checked.
Compounds:
- glutathione (MNXM490899; chebi:57925), C10H16N3O6S, charge -1, SMILES [NH3+][C@@H](CCC(=O)N[C@@H](CS)C(=O)NCC(=O)[O-])C(=O)[O-]
- S-sulfo-L-cysteine (MNXM732924; chebi:62225), C3H6NO5S2, charge -1, SMILES [NH3+][C@@H](CSS(=O)(=O)[O-])C(=O)[O-]
- H2O (WATER; mnx:WATER), H2O, charge 0, SMILES [H]O[H]
- sulfate (MNXM58; chebi:16189), O4S, charge -2, SMILES O=S(=O)([O-])[O-]
- S-Glutathionyl-L-cysteine (MNXM5925; chebi:8959), C13H22N4O8S2, charge 0, SMILES N[C@@H](CCC(=O)N[C@@H](CSSC[C@H](N)C(=O)O)C(=O)NCC(=O)O)C(=O)O

The same reaction in each source database:
- ModelSEED: H2O + GSH + L-Selenocysteine = Sulfate + 3 H+ + S-Glutathionyl-L-cysteine

Names: GSCYSSYN-RXN.c

Source identifiers: ModelSEED rxn19874
MetaNetX MNXR175501
